Unraveling the nexus in the neuro-neoplastic progression of colorectal cancer: Potential role of B2-adrenergic receptor (B2-AR)
Unraveling the nexus in the neuro-neoplastic progression of colorectal cancer: Potential role of β2-adrenergic receptor (β2-AR). Elizabeth Varghese, et al. J Adv Res. 2026 May;83(NA). PMC13131394, F3

Adrenergic receptor activation by catecholamines in the tumor microenvironment and the downstream activation of various signaling pathways: Under chronic stress, the catecholamines epinephrine (Epi) and norepinephrine (NE) released by the CNS and local nerves activate β2-AR signaling. The ligand binding to the G-protein-coupled receptor activates adenylyl cyclase, converting ATP into cAMP (second messenger) and triggering PKA to phosphorylate multiple target proteins. This receptor activation modulates various cellular processes, including initiation, proliferation, invasion, angiogenesis, cell motility, and apoptosis. Stimulation of the JAK/STAT3 pathway activated via β2-AR promotes the transition of epithelial mesenchymal phenotype. Adenylate cyclase activation via β2-AR increases vascular endothelial growth factor receptor (VEGFR) expression and VEGF secretion. MMPs are key in destabilizing the extracellular matrix and aiding tumor metastasis via the ERK 1/2 pathway. FAK activation modulates cell trafficking and motility through cytoskeletal dynamics and cellular resistance to apoptosis (e.g., anoikis). CREB and ATF, transcription factors phosphorylated by PKA, bind to the promoter region of target genes regulating apoptosis, proliferation, and cell differentiation. The reduced sensitivity of cancer cells to apoptosis is due to β2-AR/cAMP-mediated phosphorylation and inactivation of the pro-apoptotic protein BAD. ATP: Adenosine triphosphate, PKA: protein kinase A JAK: Janus kinase, STAT3: signal transducer and activator of transcription, VEGFR: vascular endothelial growth factor receptor, VEGF: vascular endothelial growth factor receptor, ERK 1/2, FAK: Focal adhesion kinase, CREB: cAMP response element-binding protein, ATF: Activating transcription factor, BAD: Bcl-2 associated agonist of cell death, MMPs: matrix metalloproteinases. Created with BioRender.com

Possible Homo sapiens genes, matched automatically to the figure's text: SRC, MTOR, STAT3, HIF1A, MMP9, VEGFA, NGF, BAD
